MNXR171282: reaction in the MetaNetX namespace

Reaction: N(6)-methyl-L-lysyl-[protein] (MNXM1090611) + A (MNXM35) + H2O (WATER) = L-lysyl-[protein] (MNXM1091310) + AH2 (MNXM1105763) + formaldehyde (MNXM1364673)
Not balanced or not checked.
Compounds:
- N(6)-methyl-L-lysyl-[protein] (MNXM1090611; rheaG:13053)
- A (MNXM35; chebi:13193), H4*, charge 0, SMILES [H][*]([H])([H])[H]
- H2O (WATER; mnx:WATER), H2O, charge 0, SMILES [H]O[H]
- L-lysyl-[protein] (MNXM1091310; rheaG:9752)
- AH2 (MNXM1105763; chebi:17499), H4*, charge 0, SMILES [H][*]([H])([H])[H]
- formaldehyde (MNXM1364673; chebi:16842), CH2O, charge 0, SMILES [H]C([H])=O

The same reaction in each source database:
- Rhea 59268: N(6)-methyl-L-lysyl-[protein] + A + H2O = L-lysyl-[protein] + formaldehyde + AH2
